PPL (periplakin)
Signalling relations curated in SPIKE. Organism: Homo sapiens.

- Interacts with: EVPL (IP) [PMID 16713569]; PTK2B [PMID 12244133]; SKIL (IP) [PMID 15231748, 16713569]; WRAP73 (Y2H) [PMID 17145710]; VIM (IP) [PMID 16713569]; COL17A1 (IP) [PMID 16713569]; USP7 (IP) [PMID 16713569]; AKT1 (IP) [PMID 16713569]; PPHLN1 (IP) [PMID 16713569]